dedicator of cytokinesis protein 1
KEGG ortholog K13708
Symbol: DOCK1

Pathways:
Efferocytosis (map04148)
Focal adhesion (map04510)
Fc gamma R-mediated phagocytosis (map04666)
Regulation of actin cytoskeleton (map04810)
Bacterial invasion of epithelial cells (map05100)
Shigellosis (map05131)
Yersinia infection (map05135)

Functional classification:
KEGG Orthology (KO) > Brite Hierarchies > Protein families: genetic information processing > Membrane trafficking
Membrane trafficking > Others > Rho GTPase associated proteins > Rho guanine nucleotide exchange factors (GEFs)

Genes in model organisms:
Homo sapiens (human): DOCK1
Mus musculus (house mouse): Dock1
Drosophila melanogaster (fruit fly): mbc
Rattus norvegicus (rat): Dock1
Danio rerio (zebrafish): dock1

Cross-references:
GO: 0005085 0005096

References:
Hasegawa H et al. DOCK180, a major CRK-binding protein, alters cell morphology upon translocation to the cell membrane. Mol Cell Biol 16:1770-6 (1996) PMID:8657152
